DIMBOA
KEGG compound C04720
Also called: 2,4-Dihydroxy-7-methoxy-2H-1,4-benzoxazin-3(4H)-one; 2,4-Dihydroxy-7-methoxy-1,4-benzoxazin-3-one

Properties:
* Formula: C9H9NO5
* Exact mass: 211.0481
* Mol weight: 211.17

Reactions:
* UDP-glucose + DIMBOA <=> UDP + DIMBOA-glucoside (R04579, EC 2.4.1.202)
* DIMBOA-glucoside + H2O <=> DIMBOA + D-Glucose (R12208, EC 3.2.1.182)

Cross-references:
* CAS: 15893-52-4
* PubChem: 7292
* ChEBI: 18048
* KNApSAcK: C00026498 C00036461
* J-GLOBAL: J61.255C
